# Gm5506
Organism: Mus musculus

Ligands in cell-cell communication lists:
Apob (Apolipoprotein B-100): listed by LIANA mouse consensus